A compound

Properties:
Formula: C24H37N7O17P3SR

Reactions:
Acyl-CoA + NAD+ <=> this compound + NADH + H+ (R00384, EC 1.3.1.44)
Acyl-CoA + Oxygen <=> this compound + Hydrogen peroxide (R00388, EC 1.3.3.6)
(3S)-3-Hydroxyacyl-CoA <=> this compound + H2O (R02685, EC 4.2.1.17, 4.2.1.74)
this compound + NADP+ <=> (2E,4E)-2,4-Dienoyl-CoA + NADPH + H+ (R04319, EC 1.3.1.34)
Acyl-CoA + NADP+ <=> this compound + NADPH + H+ (R07162, EC 1.3.1.38)
this compound + NADPH + H+ <=> Long-chain acyl-CoA + NADP+ (R09449, EC 1.3.1.93)
(3R)-3-Hydroxyacyl-CoA <=> this compound + H2O (R09698, EC 4.2.1.119)
this compound + NADP+ <=> (2E,4Z)-2,4-Dienoyl-CoA + NADPH + H+ (R12620, EC 1.3.1.34)

Pathways:
Fatty acid elongation (map00062)

Modules:
Fatty acid elongation in mitochondria (M00085)

Name of this compound: trans-2,3-Dehydroacyl-CoA
KEGG compound C00658
Also called: trans-2-Enoyl-CoA; trans-2,3-Didehydroacyl-CoA; trans-Didehydroacyl-CoA; (2E)-2-Enoyl-CoA

Comment:
Generic compound in reaction hierarchy

Cross-references:
PubChem: 3927
